Aflatoxin P1
KEGG compound C19587
Also called: AFP1

## Properties
Formula: C16H10O6
Exact mass: 298.0477
Mol weight: 298.25

## Classification
Lipids > PK  Polyketides > PK10 Aflatoxins and related substances

## Cross-references
CAS: 32215-02-4
PubChem: 124490259
ChEBI: 82579
